Regulated operon: yxeKLMNOPQ
Organism: Bacillus subtilis 168
Source: DBTBS 4.1

Genes; Synonyms; Direction; Genome position; function, COG ID and conserved groups, where given
yxeK; -; 4060818..4062143; COG2141C
yxeL; -; 4060307..4060804; COG0456R
yxeM; -; 4059488..4060282; COG0834ET
yxeN; -; 4058791..4059465; COG0765E
yxeO; -; 4058029..4058778; COG1126E; glnQ-BAC-3
yxeP; -; 4056870..4058012; COG1473R
yxeQ; -; 4055536..4056873; COG2079R
Operon evidence: lacZ assay
Reference: Burguiere P, et al. (2004), Yoshida K, et al. (2000), BSORF
Comments: Yoshida found a yxeKLMNOPQ (7.0 kb) mRNA transcript, and a yxeR-yxxB (2.4 kb) transcript by Northern blotting analysis. yxeR and yxxB monocistronic transcripts (1.4 kb and 1.0 kb, respectively) were also detected. Burguiere et al., on the other hand, show a yxeKLMNOPQR operon.
Binding factor
Regulation; Location; Absolute position; Binding seq.(cis-element); Experimental evidence
SigA; Promoter; -58:+9; 4062215..4062281; AGAAAAAATTAATCTTAACTCATTGACAAACGTCCAAGACAAAGGTACATTTTGATTTATTCATATT
Auger S (2003): Thesis: PE Even S, et al. (2006): PE
YrzC; Negative; +1:+45; 4062179..4062223; ATTCATATTAAACGACTAGGAATATAGGAGTTTATTTTTCGGATT
Even S, et al. (2006): GS AR DP
YjbD; Negative; ND; ND; ND
Erwin KN, et al. (2005): RG DB
